A KEGG ortholog group

Pathways
beta-Lactam resistance (map01501)
Two-component system (map02020)

Modules
Imipenem resistance, repression of porin OprD (M00745)

Functional classification
KEGG Orthology (KO) > Brite Hierarchies > Protein families: signaling and cellular processes > Transporters
KEGG Orthology (KO) > Brite Hierarchies > Protein families: signaling and cellular processes > Antimicrobial resistance genes
Transporters > Other transporters > Pores ion channels
Antimicrobial resistance genes > Gene sets > beta-Lactam resistance modules > Imipenem resistance, repression of porin OprD

This ortholog is imipenem/basic amino acid-specific outer membrane pore.
KEGG ortholog K18093
Symbol: oprD
EC: 3.4.21.-

Genes in model organisms
Pseudomonas aeruginosa PAO1: PA0189, oprD, opdB

Cross-references
TC: 1.B.25.1.1

References
Fernandez L and Hancock RE. Adaptive and mutational resistance: role of porins and efflux pumps in drug resistance. Clin Microbiol Rev 25:661-81 (2012) doi:10.1128/CMR.00043-12
Muller C et al. A two-component regulatory system interconnects resistance to polymyxins, aminoglycosides, fluoroquinolones, and beta-lactams in Pseudomonas aeruginosa. Antimicrob Agents Chemother 55:1211-21 (2011) doi:10.1128/AAC.01252-10
Tamber S et al. Role of the novel OprD family of porins in nutrient uptake in Pseudomonas aeruginosa. J Bacteriol 188:45-54 (2006) doi:10.1128/JB.188.1.45-54.2006
Yoshihara E et al. Protein D2 porin of the Pseudomonas aeruginosa outer membrane bears the protease activity. FEBS Lett 394:179-82 (1996) PMID:8843159
